Drug metabolism in Homo sapiens (part 1 of 7)
Subsystem of Recon3D flux-consistent model, a genome-scale metabolic model of Homo sapiens, version 3.01. It holds 573 reactions and 55 genes.

- 1'-OH-midazolam-glucuronide [extracellular space] ⇌ 1'-OH-midazolam-glucuronide [cytosol]. uptake of 1-OH-midazolam-glucuronide into hepatocytes, no gene assigned. PMID 17498391. No transport protein identified, however midazolam has high lipophilicity to diffuse accross biological membranes.
- 1'-OH-midazolam-glucuronide [endoplasmic reticulum] ⇌ 1'-OH-midazolam-glucuronide [cytosol]. 1HMDGLUCitr, no gene assigned.
- 2 H2O + 2 NAD+ + 2 CoA + 2 FAD + 3'-S-hydroxy-pravastatin-CoA → Oxygen + 2 H+ + 2 NADH + 2 Acetyl Coenzyme A + 2 FADH2 + 3'-S-hydroxy-pravastatin-tetranor-CoA in the mitochondrion. beta oxidation of 3-S-hydroxy-pravastatin-CoA to tatranor-CoA derivative in hepatocytes, mitochondria (EC 1.3.99.-, 4.2.1.17, 1.1.1.211, 2.3.1.16), encoded by ACADVL or HADHA or HADHB. PMID 1680649. 3 cycles of beta oxidation pravastatin metabolite in peroxisomes. Since, exact enzyme not identified, both peroxisomal & mitochondrial reactions has been included. Oxygen added to product side for element balancing.
- 3'-S-hydroxy-pravastatin-tetranor-CoA [mitochondrion] ⇌ 3'-S-hydroxy-pravastatin-tetranor-CoA [cytosol]. 3HPVSTETCOAitm, no gene assigned.
- 3'-S-hydroxy-pravastatin-tetranor-CoA [peroxisome] ⇌ 3'-S-hydroxy-pravastatin-tetranor-CoA [cytosol]. 3HPVSTETCOAitx, no gene assigned.
- H2O + 3'-S-hydroxy-pravastatin-tetranor-CoA → H+ + CoA + 3'-S-hydroxy-pravastatin-tetranor in the cytosol. 3HPVSTEThc, no gene assigned.
- H2O [cytosol] + ATP [cytosol] + 3'-S-hydroxy-pravastatin-tetranor [cytosol] → H+ [cytosol] + ADP [cytosol] + Orthophosphate [cytosol] + 3'-S-hydroxy-pravastatin-tetranor [extracellular space]. efflux of 3-S-hydroxy-pravastatin-tetranor into bile, encoded by ABCC2 or ABCG2 or ABCB11. PMID 16714062, 17177112. in contrast to the transporters for exit into hepatic vein not being identified, biliary transporters has been characterized. MRP2, BCRP & BSEP are involved in pravastatin & its metabolites transport into bile.
- 3'-S-hydroxy-pravastatin-tetranor [cytosol] ⇌ 3'-S-hydroxy-pravastatin-tetranor [extracellular space]. exit of 3-S-hydroxy-pravastatin-tetranor into hepatic vein, no gene assigned. PMID 1680649, 11192473, 9804052, 16714062, 18563955. 12 different pravastatin metabolites has been detected in urine in case of humans, after oral administration of pravastatin. However, for this statin, both urine ; biliary excretion exists. Additionally, pravastatin undergoes extensive enterohepatic circulation, when exit is through biliary route.
- H2O [cytosol] + ATP [cytosol] + 3-hydroxy-acetaminophen [cytosol] → H+ [cytosol] + ADP [cytosol] + Orthophosphate [cytosol] + 3-hydroxy-acetaminophen [extracellular space]. efflux of 3-OH-acetaminophen into hepatic vein, no gene assigned. PMID 1026559, 11215692. The urinary metabolites after a therapeutic dose of paracetamol were identified as free paracetamol, paracetamol sulphate, 3-hydroxy-paracetamol-3-sulphate, 3-methoxy-paracetamol sulphate, paracetamol glucuronide, 3-methoxy-paracetamol glucuronide, paracetamol 3-cysteine conjugate ; paracetamol 3-mercapturate.
- Oxygen + H+ + NADPH + 3-alpha-iso-pravastatin → H2O + NADP+ + 5,6-epoxy-3-alpha-iso-pravastatin in the endoplasmic reticulum. oxidation of 3-alpha-iso-pravastatin to 5,6-epoxy-3-alpha-iso-pravastatin in hepatocytes (EC 1.14.13.-), encoded by CYP3A4. PMID 9929499, 1680649, 9804052, 11192474. CYP3A4 is involved in formation of hydroxy metabolites. Pravastatin yielded 12 different metabolites in urine, when administered orally.
- 5,6-epoxy-3-alpha-iso-pravastatin [endoplasmic reticulum] ⇌ 5,6-epoxy-3-alpha-iso-pravastatin [cytosol]. 56EPPVSitr, no gene assigned.
- H2O [cytosol] + ATP [cytosol] + 5,6-epoxy-3-alpha-iso-pravastatin [cytosol] → H+ [cytosol] + ADP [cytosol] + Orthophosphate [cytosol] + 5,6-epoxy-3-alpha-iso-pravastatin [extracellular space]. efflux of 5,6-epoxy-3-alpha-iso-pravastatin into bile, encoded by ABCC2 or ABCG2 or ABCB11. PMID 16714062, 17177112. in contrast to the transporters for exit into hepatic vein not being identified, biliary transporters has been characterized. MRP2, BCRP & BSEP are involved in pravastatin & its metabolites transport into bile.
- 5,6-epoxy-3-alpha-iso-pravastatin [cytosol] ⇌ 5,6-epoxy-3-alpha-iso-pravastatin [extracellular space]. exit of 5,6-epoxy-3-alpha-iso-pravastatin into hepatic vein, no gene assigned. PMID 1680649, 11192473, 9804052, 16714062, 18563955. 12 different pravastatin metabolites has been detected in urine in case of humans, after oral administration of pravastatin. However, for this statin, both urine ; biliary excretion exists. Additionally, pravastatin undergoes extensive enterohepatic circulation, when exit is through biliary route.
- 5-hydroxy-fluvastatin-glucuronide [cytosol] ⇌ 5-hydroxy-fluvastatin-glucuronide [extracellular space]. exit of 5-hydroxy-fluvastatin-glucuronide into hepatic vein for excretion in urine, no gene assigned. PMID 8104114, 11368292. Minor amounts of the conjugates of 5- ; 6-hydroxy-fluvastatin as well as the 4,5pentanoic acid derivative, the threo-isomer ; the trans-lactone of fluvastatin were detected in plasma.
- H2O + 6'-beta-carboxy-simvastatin-lactone form → H+ + 6'-beta-carboxy-simvastatin-acid form in the cytosol. conversion of 6-beta-carboxy simvastatin lactone to acid form (EC 3.1.1.2), encoded by PON3. PMID 1976071, 9321523. 6-beta-carboxy simvastatin acid has 40% inhibitory action as simvastatin acid for HMG-CoA reductase. Also found in biliary excretion.
- H2O [cytosol] + ATP [cytosol] + 6'-beta-carboxy-simvastatin-acid form [cytosol] → H+ [cytosol] + ADP [cytosol] + Orthophosphate [cytosol] + 6'-beta-carboxy-simvastatin-acid form [extracellular space]. efflux of 6-beta-carboxy-simvastatin-acid form into bile, no gene assigned. PMID 19482594, 16321621, 15497697. Canalicular excretion of biliary constituents is the rate-limiting step of bile formation since biliary constituents are excreted against high concentration gradients into bile. ABC transporters on the canalicular membrane (facing bile) export drugs into the bile. Overlapping substrate specificities between the uptake transporters (OATP family) ; efflux transporters (MRP family) make the vectorial transport of organic anions highly efficient. Similar transport systems also are present in the intestine, renal tubules, ; endothelial cells of the brain capillaries. Further, ABCB1 has been shown t
- 6'-beta-hydroxy-lovastatin lactone form [extracellular space] ⇌ 6'-beta-hydroxy-lovastatin lactone form [cytosol]. uptake of 6-beta-hydroxy-lovastatin by hepatocytes, no gene assigned. PMID 16714062, 19785645. all statins currently in market are well absorbed from the intestine. Simvastatin ; lovastatin are lipophylic, cross cell membrane by passive diffusion. Additionally, OATP1A2 transport has been inhibited by lovastatin. Specific hepatic transporter for lovastatin & its metabolite uptake has not been identified.
- H2O + 6'-beta-hydroxy-lovastatin lactone form → H+ + 6'-beta-hydroxy-lovastatin-acid form in the cytosol. conversion of lactone form of 6-beta-hydroxy-lovastatin to acid form (EC 3.1.1.2), encoded by PON3. PMID 7905377. The principal route of cytochrome P-450 metabolism in rodents, dog, ; human was hydroxylation at the 6-position. The resulting bioactive 6-hydroxy metabolite, an allylic tertiary carbinol, has been shown to be extremely unstable, undergoing a rapid acid-catalyzed rearrangement to its more stable but inactive 3-hydroxy-iso-i45-isomer.
- 6'-beta-hydroxy-lovastatin-acid form → 3'-hydroxy-iso-delta-4',5'-hydroxy acid form of lovastatin in the cytosol. acid catalyzed rearrangement of 6-beta-hydroxy-lovastatin-acid form, no gene assigned. PMID 7905377. The principal route of cytochrome P-450 metabolism in rodents, dog, ; human was hydroxylation at the 6-position. The resulting bioactive 6-hydroxy metabolite, an allylic tertiary carbinol, has been shown to be extremely unstable, undergoing a rapid acid-catalyzed rearrangement to its more stable but inactive 3-hydroxy-iso-i45-isomer.
- H2O [cytosol] + ATP [cytosol] + 3'-hydroxy-iso-delta-4',5'-hydroxy acid form of lovastatin [cytosol] → H+ [cytosol] + ADP [cytosol] + Orthophosphate [cytosol] + 3'-hydroxy-iso-delta-4',5'-hydroxy acid form of lovastatin [extracellular space]. release of 3-hydroxy-iso-delta-4,5-hydroxy acid form of lovastatin into bile, encoded by ABCB1. for biliary excretion
- 6'-beta-hydroxy-lovastatin-acid form [endoplasmic reticulum] ⇌ 6'-beta-hydroxy-lovastatin-acid form [cytosol]. 6HLVSTACIDitr, no gene assigned.
- 6'-beta-hydroxy-lovastatin lactone form [endoplasmic reticulum] ⇌ 6'-beta-hydroxy-lovastatin lactone form [cytosol]. 6HLVSTitr, no gene assigned.
- H2O + 6'-beta-hydroxy-methyl-simvastatin-lactone form → H+ + 6'-beta-hydroxy-methyl-simvastatin-acid form in the cytosol. conversion of 6-beta-hydroxy-methyl simvastatin lactone to acid form (EC 3.1.1.2), encoded by PON3. PMID 1976071, 9321523. 6-beta-hydroxy-methyl simvastatin acid has 90% inhibitory capacity as simvastatin acid form for HMG-CoA reductase. Also found in biliary excretion.
- H2O [cytosol] + ATP [cytosol] + 6'-beta-hydroxy-methyl-simvastatin-acid form [cytosol] → H+ [cytosol] + ADP [cytosol] + Orthophosphate [cytosol] + 6'-beta-hydroxy-methyl-simvastatin-acid form [extracellular space]. efflux of 6-beta-hydroxy-methyl-simvastatin-acid into bile, no gene assigned. PMID 19482594, 16321621, 15497697. Canalicular excretion of biliary constituents is the rate-limiting step of bile formation since biliary constituents are excreted against high concentration gradients into bile. ABC transporters on the canalicular membrane (facing bile) export drugs into the bile. Overlapping substrate specificities between the uptake transporters (OATP family) ; efflux transporters (MRP family) make the vectorial transport of organic anions highly efficient. Similar transport systems also are present in the intestine, renal tubules, ; endothelial cells of the brain capillaries. Further, ABCB1 has been shown t
- 6'-exomethylene-lovastatin lactone form [extracellular space] ⇌ 6'-exomethylene-lovastatin lactone form [cytosol]. uptake of 6-exomethylene-lovastatin by hepatocytes, no gene assigned. PMID 16714062, 19785645. all statins currently in market are well absorbed from the intestine. Simvastatin ; lovastatin are lipophylic, cross cell membrane by passive diffusion. Additionally, OATP1A2 transport has been inhibited by lovastatin. Specific hepatic transporter for lovastatin & its metabolite uptake has not been identified.
- H2O + 6'-exomethylene-lovastatin lactone form → H+ + 6'-exomethylene-lovastatin-acid form in the cytosol. conversion of lactone form of 6-exomethylene-lovastatin to acid form (EC 3.1.1.2), encoded by PON3. PMID 9929499, 15772423, 1929403. lovastatin is a pro-drug ; is converted from its lactone form to its active open acid form by esterases. Bulky drug substrates such as lovastatin, spironolactone, ; canrenone were hydrolyzed only by PON3. This active form of lovastatin, i.e., hydroxy acid is the potent inhibitor of HMG-CoA reductase (E.C. 1.1.1.34), there by, inhibiting cholesterol biosynthesis (PMID: 1929403).
- H2O [cytosol] + ATP [cytosol] + 6'-exomethylene-lovastatin-acid form [cytosol] → H+ [cytosol] + ADP [cytosol] + Orthophosphate [cytosol] + 6'-exomethylene-lovastatin-acid form [extracellular space]. release of 6-exomethylene-lovastatin-acid form into bile, encoded by ABCB1. for biliary excretion
- 6'-exomethylene-lovastatin-acid form [endoplasmic reticulum] ⇌ 6'-exomethylene-lovastatin-acid form [cytosol]. 6MELVACIDitr, no gene assigned.
- 6'-exomethylene-lovastatin lactone form [endoplasmic reticulum] ⇌ 6'-exomethylene-lovastatin lactone form [cytosol]. 6MELVSTitr, no gene assigned.
- 6-hydroxy-fluvastatin-glucuronide [cytosol] ⇌ 6-hydroxy-fluvastatin-glucuronide [extracellular space]. exit of 6-hydroxy-fluvastatin-glucuronide into hepatic vein for excretion in urine, no gene assigned. PMID 8104114, 11368292. Minor amounts of the conjugates of 5- ; 6-hydroxy-fluvastatin as well as the 4,5pentanoic acid derivative, the threo-isomer ; the trans-lactone of fluvastatin were detected in plasma.
- H2O [cytosol] + ATP [cytosol] + 6-hydroxy-fluvastatin [cytosol] → H+ [cytosol] + ADP [cytosol] + Orthophosphate [cytosol] + 6-hydroxy-fluvastatin [extracellular space]. efflux of 6-hydroxy-fluvastatin into bile for excretion into faeces, no gene assigned. PMID 16046661, 16026004, 11368292. exact ABC transporter not known, but active transport is involved. Biliary transport system involves ATP dependant transporters. Fluvastatin ; its major metabolites are eliminated  primarily via the bile ; recovered in the faeces, with 92  10% of a 10mg oral radiolabelled fluvastatin dose being excreted in the faeces ; 4.9  1.6% in the urine. The predominant metabolites detected in the faeces after single ; multiple oral doses were 5-hydroxy-fluvastatin, 6-hydroxy-fluvastatin ; des-isopropyl-fluvastatin.
- Oxygen + H+ + NADPH + 3-alpha-iso-pravastatin → H2O + NADP+ + 7-hydroxy-3-alpha-iso-pravastatin in the endoplasmic reticulum. oxidation of 3-alpha-iso-pravastatin to 7-hydroxy-3-alpha-iso-pravastatin in hepatocytes (EC 1.14.13.-), encoded by CYP3A4. PMID 9929499, 1680649, 9804052, 11192474. CYP3A4 is involved in formation of hydroxy metabolites. Pravastatin yielded 12 different metabolites in urine, when administered orally.
- 7-hydroxy-3-alpha-iso-pravastatin [endoplasmic reticulum] ⇌ 7-hydroxy-3-alpha-iso-pravastatin [cytosol]. 7HPVSitr, no gene assigned.
- H2O [cytosol] + ATP [cytosol] + 7-hydroxy-3-alpha-iso-pravastatin [cytosol] → H+ [cytosol] + ADP [cytosol] + Orthophosphate [cytosol] + 7-hydroxy-3-alpha-iso-pravastatin [extracellular space]. efflux of 7-hydroxy-3-alpha-iso-pravastatin into bile, encoded by ABCC2 or ABCG2 or ABCB11. PMID 16714062, 17177112. in contrast to the transporters for exit into hepatic vein not being identified, biliary transporters has been characterized. MRP2, BCRP & BSEP are involved in pravastatin & its metabolites transport into bile.
- 7-hydroxy-3-alpha-iso-pravastatin [cytosol] ⇌ 7-hydroxy-3-alpha-iso-pravastatin [extracellular space]. exit of 7-hydroxy-3-alpha-iso-pravastatin into hepatic vein, no gene assigned. PMID 1680649, 11192473, 9804052, 16714062, 18563955. 12 different pravastatin metabolites has been detected in urine in case of humans, after oral administration of pravastatin. However, for this statin, both urine ; biliary excretion exists. Additionally, pravastatin undergoes extensive enterohepatic circulation, when exit is through biliary route.
- H+ [extracellular space] + allopurinol [extracellular space] → H+ [cytosol] + allopurinol [cytosol]. uptake of allopurinol by the enterocytes, encoded by SLC28A3. PMID 17655371. concentrative nuceloside transporters transport nucleosides ; their derivatives like allopurinol ; 5-flurouracil, ; are located at the apical surface of the enterocytes
- H2O + Oxygen + allopurinol → Hydrogen Peroxide + oxypurinol in the cytosol. oxidation of allopurinol to oxypurinol in hepatocytes (EC 1.17.3.2, 1.2.3.1), encoded by XDH or AOX1. PMID 17655371. catalyzed by xanthine oxidase or aldehyde oxidoreductase. Approximately 90mg of oxypurinol formed from 100mg of allopurinol.
- oxypurinol + udp-ribose → H+ + Uridine Diphosphate + oxypurinol-1-riboside in the cytosol. conjugation of oxypurinol to oxypurinol-1-riboside, no gene assigned. PMID 17655371. conjugation with ribose, via participation of udp-ribose, occurs non-enzymatically. One proton added to product side for element & charge balance.
- oxypurinol-1-riboside [cytosol] ⇌ oxypurinol-1-riboside [extracellular space]. release of oxypurinol-1-riboside into hepatic vein, no gene assigned. PMID 17655371. no gene identified for this transport. However, the ribosides of allopurinol ; oxypurinol, are excreted in urine ;, like oxypurinol, they should accumulate in patients with renal failure. There are, however, no data on the CLR values of the ribosides.
- oxypurinol + udp-ribose → H+ + Uridine Diphosphate + oxypurinol-7-riboside in the cytosol. conjugation of oxypurinol to oxypurinol-7-riboside, no gene assigned. PMID 17655371. conjugation with ribose, via participation of udp-ribose, occurs non-enzymatically. One proton added to product side for element & charge balance.
- oxypurinol-7-riboside [cytosol] ⇌ oxypurinol-7-riboside [extracellular space]. release of oxypurinol-7-riboside into hepatic vein, no gene assigned. PMID 17655371. no gene identified for this transport. However, the ribosides of allopurinol ; oxypurinol, are excreted in urine ;, like oxypurinol, they should accumulate in patients with renal failure. There are, however, no data on the CLR values of the ribosides.
- oxypurinol [extracellular space] ⇌ oxypurinol [cytosol]. uptake of oxypurinol by hepatocytes, encoded by SLC22A7. PMID 17655371. OAT2 transporter mediated uptake of drugs at the sinusoidal membrane. Operates in an antiport system, however, counter ion species remains unknown.
- H+ [cytosol] + oxypurinol [cytosol] ⇌ H+ [extracellular space] + oxypurinol [extracellular space]. release of oxypurinol into portal blood, no gene assigned. PMID 17655371. release into the portal blood, same as allopurinol
- allopurinol [extracellular space] ⇌ allopurinol [cytosol]. uptake of allopurinol by the hepatocytes, encoded by SLC22A7. PMID 17655371. OAT2 transporter mediated uptake of drugs at the sinusoidal membrane. Operates in an antiport system, however, counter ion species remains unknown.
- Sodium [extracellular space] + allopurinol [extracellular space] → Sodium [cytosol] + allopurinol [cytosol]. uptake of allopurinol by the enterocytes, encoded by SLC28A1 or SLC28A2 or SLC28A3. PMID 14625347, 17722647. concentrative nuceloside transporters transport nucleosides ; their derivatives like allopurinol ; 5-flurouracil, ; are located at the apical surface of the enterocytes
- AM1Ac (cyclosporine) [cytosol] ⇌ AM1Ac (cyclosporine) [extracellular space]. efflux of AM1Ac-cyclosporine into hepatic vein, no gene assigned. PMID 1788988, 8361996, 8595701, 3276417, 9626758. No transport protein has been identified. Hepatic ABCB1 transporter is inhibited by cyclosporine. In rat studies,  Cyclosporine A entered hepatocytes by passive diffusion ; was secreted by p-glycoprotein (PMID: 9626758).
- H2O [cytosol] + ATP [cytosol] + AM1c-glucuronide (cyclosporine) [cytosol] → H+ [cytosol] + ADP [cytosol] + Orthophosphate [cytosol] + AM1c-glucuronide (cyclosporine) [extracellular space]. efflux of AM1c-glucuronide into bile, no gene assigned. PMID 8361996, 8595701, 3276417, 1788988, 9626758. No transport protein has been identified. Hepatic ABCB1 transporter is inhibited by cyclosporine. In rat studies,  Cyclosporine A entered hepatocytes by passive diffusion ; was secreted by p-glycoprotein (PMID: 9626758).
- S-carboxy ibuprofen glucuronide [cytosol] ⇌ S-carboxy ibuprofen glucuronide [extracellular space]. release of S-carboxy ibuprofen glucuronide into hepatic vein, no gene assigned. PMID 9515184. In 3 patients with rheumatoid arthritis receiving ibuprofen 600mg  daily for 5 weeks, 44% of the dose was excreted in urine within 24 hours; 8% was excreted as hydroxy buprofen ; 28% as carboxy ibuprofen. In 3 males given an oral dose of ibuprofen 200mg, 25% of the dose was excreted as hydroxy ibuprofen (free ; conjugated), 34% as carboxy ibuprofen (free ; conjugated) ; no unchanged ibuprofen could be detected.
- deoxy-fluvastatin-dinor [cytosol] ⇌ deoxy-fluvastatin-dinor [extracellular space]. exit of deoxy-fluvastatin-dinor into hepatic vein for excretion in urine, no gene assigned. PMID 8104114, 11368292. Minor amounts of the conjugates of 5- ; 6-hydroxy-fluvastatin as well as the 4,5pentanoic acid derivative, the threo-isomer ; the trans-lactone of fluvastatin were detected in plasma.
- H2O [cytosol] + ATP [cytosol] + N-desisopropyl-fluvastatin [cytosol] → H+ [cytosol] + ADP [cytosol] + Orthophosphate [cytosol] + N-desisopropyl-fluvastatin [extracellular space]. efflux of N-desisopropyl-fluvastatin into bile for excretion into faeces, no gene assigned. PMID 16046661, 16026004, 11368292. exact ABC transporter not known, but active transport is involved. Biliary transport system involves ATP dependant transporters. Fluvastatin ; its major metabolites are eliminated  primarily via the bile ; recovered in the faeces, with 92  10% of a 10mg oral radiolabelled fluvastatin dose being excreted in the faeces ; 4.9  1.6% in the urine. The predominant metabolites detected in the faeces after single ; multiple oral doses were 5-hydroxy-fluvastatin, 6-hydroxy-fluvastatin ; des-isopropyl-fluvastatin.
- H2O [cytosol] + ATP [cytosol] + 31-O-Desmethyl,19-Hydroxy,37, 39-Epoxy-tacrolimus [cytosol] → H+ [cytosol] + ADP [cytosol] + Orthophosphate [cytosol] + 31-O-Desmethyl,19-Hydroxy,37, 39-Epoxy-tacrolimus [extracellular space]. efflux of 31-O-Desmethyl,19-Hydroxy,37, 39-Epoxy-tacrolimus into bile, no gene assigned. PMID 10348790, 17965516, 12190331, 7534100. During an 11-day period, 78 to 95% of the oral dose was excreted predominantly in the feces (urinary excretion accounted for less than 3% of total radioactivity). In both urine ; feces, only trace amounts of unchanged drug were detected (0.3 ; 0.5%, respectively) indicating extensive metabolism. These data indicate that bile is the principal route of elimination. Renal clearance accounts for less than 1% of the total body clearance, suggesting that renal impairment is unlikely to affect the disposition of tacrolimus. The metabolites found in blood were demethyl-tacrolimus ; demethyl-hydroxy-ta
- 31-O-Desmethyl,19-Hydroxy,37, 39-Epoxy-tacrolimus [cytosol] → 31-O-Desmethyl,19-Hydroxy,37, 39-Epoxy-tacrolimus [extracellular space]. exit of 31-O-Desmethyl,19-Hydroxy,37, 39-Epoxy-tacrolimus into hepatic vein, no gene assigned. PMID 10348790, 17965516, 12190331, 7534100. During an 11-day period, 78 to 95% of the oral dose was excreted predominantly in the feces (urinary excretion accounted for less than 3% of total radioactivity). In both urine ; feces, only trace amounts of unchanged drug were detected (0.3 ; 0.5%, respectively) indicating extensive metabolism. These data indicate that bile is the principal route of elimination. Renal clearance accounts for less than 1% of the total body clearance, suggesting that renal impairment is unlikely to affect the disposition of tacrolimus. The metabolites found in blood were demethyl-tacrolimus ; demethyl-hydroxy-ta
- des-isopropyl-dihydro-fluvastatin-tetranor-glucuronide [cytosol] ⇌ des-isopropyl-dihydro-fluvastatin-tetranor-glucuronide [extracellular space]. exit of des-isopropyl-dihydro-fluvastatin-tetranor-glucuronide into hepatic vein for excretion in urine, no gene assigned. PMID 8104114, 11368292. Minor amounts of the conjugates of 5- ; 6-hydroxy-fluvastatin as well as the 4,5pentanoic acid derivative, the threo-isomer ; the trans-lactone of fluvastatin were detected in plasma.
- des-isopropyl-dihydro-fluvastatin-tetranor [cytosol] ⇌ des-isopropyl-dihydro-fluvastatin-tetranor [extracellular space]. exit of des-isopropyl-dihydro-fluvastatin-tetranor into hepatic vein for excretion in urine, no gene assigned. PMID 8104114, 11368292. Minor amounts of the conjugates of 5- ; 6-hydroxy-fluvastatin as well as the 4,5pentanoic acid derivative, the threo-isomer ; the trans-lactone of fluvastatin were detected in plasma.
- H2O [cytosol] + ATP [cytosol] + glucuronide-conjugate of 3-methoxy-acetaminophen [cytosol] → H+ [cytosol] + ADP [cytosol] + Orthophosphate [cytosol] + glucuronide-conjugate of 3-methoxy-acetaminophen [extracellular space]. efflux of glucuronide-conjugate of 3-methoxy-acetaminophen into hepatic vein, no gene assigned. PMID 1026559, 11215692. The urinary metabolites after a therapeutic dose of paracetamol were identified as free paracetamol, paracetamol sulphate, 3-hydroxy-paracetamol-3-sulphate, 3-methoxy-paracetamol sulphate, paracetamol glucuronide, 3-methoxy-paracetamol glucuronide, paracetamol 3-cysteine conjugate ; paracetamol 3-mercapturate.
- H2O [cytosol] + ATP [cytosol] + glucuronide-thiomethyl-acetaminophen conjugate [cytosol] → H+ [cytosol] + ADP [cytosol] + Orthophosphate [cytosol] + glucuronide-thiomethyl-acetaminophen conjugate [extracellular space]. efflux of glucuronide-thiomethyl-acetaminophen conjugate into hepatic vein, no gene assigned. PMID 1026559, 11215692. The urinary metabolites after a therapeutic dose of paracetamol were identified as free paracetamol, paracetamol sulphate, 3-hydroxy-paracetamol-3-sulphate, 3-methoxy-paracetamol sulphate, paracetamol glucuronide, 3-methoxy-paracetamol glucuronide, paracetamol 3-cysteine conjugate ; paracetamol 3-mercapturate.
- Urate [cytosol] + ibuprofen-R [extracellular space] ⇌ Urate [extracellular space] + ibuprofen-R [cytosol]. uptake of ibuprofen-R into hepatocytes, no gene assigned. PMID 9918568, 21389119, 10462545, 18309312, 12883891. precise transporter has not been identified for heptic uptake. In rats sodium independant uptake is seen. In humans OATP1B1 ; OATP1B3 do not mediate ibuprofen uptake, however, these NSAIDs may influence allosterically the uptake of antibiotics ; statins. OAT1 transporter mediates ibuprofen uptake at the basolateral surface in renal epithelial cells (PMID: 18309312), dectected weakly in liver as well (PMID: 10462545). OAT1 transporter is an antiporter mediating uptake of organic anion (drugs) ; efflux of dicarboxylate ion (uric acid) (PMID: 12883891).
- ATP + CoA + ibuprofen-R → AMP + Diphosphate + ibuprofen-CoA-R form in the cytosol. thioesterification of ibuprofen_R in hepatocytes (EC 6.2.1.3), encoded by ACSL1. PMID 10725307, 1859831, 8381432, 18988084. Chiral inversion of ibuprofen from R to S form involves conversion to CoA form, followed by its hydrolysis.
- ibuprofen-CoA-R form ⇌ ibuprofen-CoA-S form in the cytosol. chiral conversion of R to S form of iburpofen in hepatocytes (EC 5.1.99.4), encoded by AMACR. PMID 8381432, 19949916. Chiral inversion of ibuprofen from R to S form involves conversion to CoA form, followed by its hydrolysis.
- H2O + ibuprofen-CoA-S form → H+ + CoA + ibuprofen-S in the cytosol. hydrolysis of ibuprofen-CoA in hepatocytes (EC 3.1.2.2, 3.1.2.27, 3.1.2.-), encoded by ACOT2 or ACOT4 or ACOT8 or ACOT11. PMID 9299485. Chiral inversion of ibuprofen from R to S form involves conversion to CoA form, followed by its hydrolysis.
- H2O [cytosol] + ATP [cytosol] + ibuprofen-S [cytosol] → H+ [cytosol] + ADP [cytosol] + Orthophosphate [cytosol] + ibuprofen-S [extracellular space]. biliary excretion of ibuprofen from hepatocytes, no gene assigned. PMID 20032540, 2300543. Biliary excretion is a major mode of elimination of ibuprofen ; its metabolites in rats (Dietzel et al., 1990) but excretion by this route in humans is much more limited, ; less than 1 per cent of a dose of ibuprofen is excreted in bile in humans (Schneider et al., 1990). Therefore, this neither represents a major route of excretion of ibuprofen nor, if inhibited, is it likely to contribute to the toxicity of ibuprofen. Usually, ABC associated transporters function at the canalicular surface of hepatocytes. MRP4 has been found to be inhibited by ibuprofen (PMID: 20032540). Upon infusion of bil
- Urate [cytosol] + ibuprofen-S [extracellular space] ⇌ Urate [extracellular space] + ibuprofen-S [cytosol]. uptake of ibuprofen-S into hepatocytes, no gene assigned. PMID 9918568, 21389119, 10462545, 18309312, 12883891. precise transporter has not been identified for heptic uptake. In rats sodium independant uptake is seen. In humans OATP1B1 ; OATP1B3 do not mediate ibuprofen uptake, however, these NSAIDs may influence allosterically the uptake of antibiotics ; statins. OAT1 transporter mediates ibuprofen uptake at the basolateral surface in renal epithelial cells (PMID: 18309312), dectected weakly in liver as well (PMID: 10462545). OAT1 transporter is an antiporter mediating uptake of organic anion (drugs) ; efflux of dicarboxylate ion (uric acid) (PMID: 12883891).
- ibuprofen-S [extracellular space] ⇌ ibuprofen-S [cytosol]. passive diffusion of ibuprofen_S, no gene assigned. PMID 20726987. diffusion of R-ibuprofen into the enterocytes. In rat jejunum, SLC16A1 & hPEPT1 transporters (PMID: 20726987).
- ibuprofen-S [cytosol] ⇌ ibuprofen-S [endoplasmic reticulum]. IBUP Sitr, no gene assigned.
- Uridine-5'-Diphosphate-Glucuronate + ibuprofen-S → Uridine Diphosphate + ibuprofen acyl glucuronide in the endoplasmic reticulum. glucuronidation of ibuprofen in hepatocytes (EC 2.4.1.17), encoded by UGT1A3 or UGT1A9 or UGT2B7. PMID 21862693, 11154740, 10836148, 20926620. one of the most important phase 2 drug emtabolic reaction, that is used in easy excretion of the drug. Liver is the most important site for ibuproen glucurnidation. Additionally, ibuprofen-S & R forms can aslo be metabolized to acyl glucosides, however, the exact fate of these is unknown (PMID: 21862693).
- ibuprofen acyl glucuronide [endoplasmic reticulum] ⇌ ibuprofen acyl glucuronide [cytosol]. IBUPGLUCitr, no gene assigned.
- ibuprofen acyl glucuronide [extracellular space] ⇌ ibuprofen acyl glucuronide [cytosol]. uptake of ibuprofen acyl glucuronide into hepatocytes, no gene assigned. no evidence foudn for this transport reaction.
- H2O [cytosol] + ATP [cytosol] + ibuprofen acyl glucuronide [cytosol] → H+ [cytosol] + ADP [cytosol] + Orthophosphate [cytosol] + ibuprofen acyl glucuronide [extracellular space]. release of iboprofen acyl glucuronides into the portal blood, no gene assigned. PMID 19889793. glucuronides usually exit via ABC transporters located at the basolateral surface of enterocytes. MRP3 has been shown to transport glucuronides for paracetamol. However, for ibuprofen the enzyme is not known.
- Oxygen + H+ + NADPH + ibuprofen-S → H2O + NADP+ + 1-hydroxy S-ibuprofen in the endoplasmic reticulum. oxidation of S-ibuprofen to 1-hydroxy ibuprofen (EC 1.14.13.-), encoded by CYP2C9. PMID 12296989. The urinary excretion of these two latter metabolites (i.e., 2-hydroxy-ibuprofen & carboxy-ibuprofen) together with ibuprofen, both free ; conjugated with glucuronic acid, accounts for between 74 ; 86% of an oral dose following the administration of the racemate to man. Other monir metabolites extracted in urine are 1-hydroxy-ibuprofen ; 3-hydroxyibuprofen.
- Uridine-5'-Diphosphate-Glucuronate + 1-hydroxy S-ibuprofen → Uridine Diphosphate + 1-hydroxy S-ibuprofen-glucuronide in the endoplasmic reticulum. glucuronidation of 1-hydroxy ibuprofen (EC 2.4.1.17), encoded by UGT1A3 or UGT1A9 or UGT2B7. PMID 9515184. The results demonstrate that the stereoselectivity in glucuronidation. S-(+)-Ibuprofen was preferentially conjugated. Following oral administration of ibuprofen, approximately 80% of the dose is recovered in urine as the hydroxy ; carboxy metabolites, respectively, as a mixture of conjugated ; unconjugated forms.
- 1-hydroxy S-ibuprofen-glucuronide [endoplasmic reticulum] ⇌ 1-hydroxy S-ibuprofen-glucuronide [cytosol]. 1HIBUPGLUitr, no gene assigned.
- 1-hydroxy S-ibuprofen-glucuronide [cytosol] ⇌ 1-hydroxy S-ibuprofen-glucuronide [extracellular space]. release of 1-hydroxy S-ibuprofen-glucuronide into hepatic vein, no gene assigned. PMID 9515184. In 3 patients with rheumatoid arthritis receiving ibuprofen 600mg  daily for 5 weeks, 44% of the dose was excreted in urine within 24 hours; 8% was excreted as hydroxy buprofen ; 28% as carboxy ibuprofen. In 3 males given an oral dose of ibuprofen 200mg, 25% of the dose was excreted as hydroxy ibuprofen (free ; conjugated), 34% as carboxy ibuprofen (free ; conjugated) ; no unchanged ibuprofen could be detected.
- 1-hydroxy S-ibuprofen [endoplasmic reticulum] ⇌ 1-hydroxy S-ibuprofen [cytosol]. 1HIBUP Sitr, no gene assigned.
- 1-hydroxy S-ibuprofen [cytosol] ⇌ 1-hydroxy S-ibuprofen [extracellular space]. release of 1-hydroxy-ibuprofen into hepatic vein, no gene assigned. PMID 9515184. In 3 patients with rheumatoid arthritis receiving ibuprofen 600mg  daily for 5 weeks, 44% of the dose was excreted in urine within 24 hours; 8% was excreted as hydroxy buprofen ; 28% as carboxy ibuprofen. In 3 males given an oral dose of ibuprofen 200mg, 25% of the dose was excreted as hydroxy ibuprofen (free ; conjugated), 34% as carboxy ibuprofen (free ; conjugated) ; no unchanged ibuprofen could be detected.
- Oxygen + H+ + NADPH + ibuprofen-S → H2O + NADP+ + 2-hydroxy-S-ibuprofen in the endoplasmic reticulum. oxidation of S-ibuprofen to 2-hydroxy-ibuprofen in heaptocytes (EC 1.14.13.-, 1.14.14.1), encoded by CYP2C9 or CYP2C8 or CYP3A4 or CYP2C19. PMID 9296349, 12296989, 18787056. oxidation of ibuprofen is the major biochemical transformation. Ibuprofen-S prior to metabolism, inhibits cyclooxygenase, ; hence prostagladin synthase (PMID: 9296349). Administration  of the  individual  enantiomers  has  revealed  that  approximately 60%  of a  dose  of  R-ibuprofen  is  inverted  to  S-ibuprofen  in humans  by  virtue  of  its  capability  to  form  a  coenzyme  A conjugate;  there  is  no  significant  S-  to  R-ibuprofen  inversion.  Conjugation  of  ibuprofen  with  glucuronic acid  exhibits  a  significant degree  of  enantioselectivity  in favor  of  S-ibuprofen  but  
- Uridine-5'-Diphosphate-Glucuronate + 2-hydroxy-S-ibuprofen → Uridine Diphosphate + 2-hydroxy S-ibuprofen-glucuronide in the endoplasmic reticulum. glucuronidation of S-2-hydroxy ibuprofen (EC 2.4.1.17), encoded by UGT1A3 or UGT1A9 or UGT2B7. PMID 9515184. The results demonstrate that the stereoselectivity in glucuronidation. S-(+)-Ibuprofen was preferentially conjugated. Following oral administration of ibuprofen, approximately 80% of the dose is recovered in urine as the hydroxy ; carboxy metabolites, respectively, as a mixture of conjugated ; unconjugated forms.
- 2-hydroxy S-ibuprofen-glucuronide [endoplasmic reticulum] ⇌ 2-hydroxy S-ibuprofen-glucuronide [cytosol]. 2HIBUPGLUC Sitr, no gene assigned.
- 2-hydroxy S-ibuprofen-glucuronide [cytosol] ⇌ 2-hydroxy S-ibuprofen-glucuronide [extracellular space]. release of 2-hydroxy S-ibuprofen-glucuronide into hepatic vein, no gene assigned. PMID 9515184. In 3 patients with rheumatoid arthritis receiving ibuprofen 600mg  daily for 5 weeks, 44% of the dose was excreted in urine within 24 hours; 8% was excreted as hydroxy buprofen ; 28% as carboxy ibuprofen. In 3 males given an oral dose of ibuprofen 200mg, 25% of the dose was excreted as hydroxy ibuprofen (free ; conjugated), 34% as carboxy ibuprofen (free ; conjugated) ; no unchanged ibuprofen could be detected.
- 2-hydroxy-S-ibuprofen [endoplasmic reticulum] ⇌ 2-hydroxy-S-ibuprofen [cytosol]. 2HIBUP Sitr, no gene assigned.
- 2-hydroxy-S-ibuprofen [cytosol] ⇌ 2-hydroxy-S-ibuprofen [extracellular space]. release of S-2-hydroxy-ibuprofen into hepatic vein, no gene assigned. PMID 9515184. In 3 patients with rheumatoid arthritis receiving ibuprofen 600mg  daily for 5 weeks, 44% of the dose was excreted in urine within 24 hours; 8% was excreted as hydroxy buprofen ; 28% as carboxy ibuprofen. In 3 males given an oral dose of ibuprofen 200mg, 25% of the dose was excreted as hydroxy ibuprofen (free ; conjugated), 34% as carboxy ibuprofen (free ; conjugated) ; no unchanged ibuprofen could be detected.
- Oxygen + H+ + NADPH + ibuprofen-S → H2O + NADP+ + 3-hydroxy S-ibuprofen in the endoplasmic reticulum. oxidation of S-ibuprofen to 3-hydroxy-ibuprofen in heaptocytes (EC 1.14.13.-, 1.14.14.1), encoded by CYP2C9 or CYP2C8 or CYP3A4 or CYP2C19. PMID 9296349, 18787056. Taken  together  these  data suggest  that  the  3-hydroxylations  of  ibuprofen  are  almost exclusively  CYP2C9  mediated,  whereas  the  2-hydroxylations  depend  on  other  CYPs,  such  as  CYP2C8.  This conclusion  is  consistent  with  the  high  correlation  between the  3-hydroxylations  but  not  between  the  3-  ;  2- hydroxylations. Collectively, the P450 reaction phenotype data described herein indicated that the respective contributions of  CYP2C9, CYP2C8, CYP3A4 ; CYP2C19 in HLM are ~80%, ~14%, 11%, ; ~5% (3-hydroxylation of (S)-(+)-IBU) (PMID: 18787056).